DNAJB1: innate immunity interactions
Curated in InnateDB. Organism: Homo sapiens.

- APP interacts with DNAJB1 (physical association). protein array, PMID 21832049
- DNAJB1 interacts with Nfya (physical association; DNAJB1 dna). electrophoretic mobility supershift assay, B cell, B-lymphoma cell line, PMID 11306579
- DNAJB1 interacts with Nfyb (physical association; DNAJB1 dna). electrophoretic mobility supershift assay, B cell, B-lymphoma cell line, PMID 11306579
- DNAJB1 interacts with Nfyc (physical association; DNAJB1 dna). electrophoretic mobility supershift assay, B cell, B-lymphoma cell line, PMID 11306579
- ISG15 interacts with DNAJB1 (physical association). affinity chromatography technology, PMID 16009940; unspecified method, epithelial cell, cervical cancer cell line, PMID 16009940